cucurbitacin B
Mus musculus, Comparative Toxicogenomics Database, MeSH C041246

Cucurbitacin B results in decreased expression of mRNA:
- Adipoq, Cd36, Cebpa, Fabp4, Pparg (PMID 24316209)

Cucurbitacin B results in decreased expression of:
- Ccnd1, Cebpd (PMID 24316209)

Cucurbitacin B results in increased expression of:
- Klf5 (PMID 24316209)

Interactions in context:
- cucurbitacin B inhibits the reaction [Carbon Tetrachloride results in increased expression of ACTA2 mRNA] (PMID 29250925)
- cucurbitacin B inhibits the reaction [Carbon Tetrachloride results in decreased expression of BAX mRNA] (PMID 29250925)
- cucurbitacin B inhibits the reaction [Carbon Tetrachloride results in increased expression of BCL2 mRNA] (PMID 29250925)
- cucurbitacin B inhibits the reaction [Carbon Tetrachloride results in decreased activity of CAT protein] (PMID 29250925)
- cucurbitacin B inhibits the reaction [Gefitinib results in increased expression of CCL2 mRNA] (PMID 33248157)
- STAT3 protein affects the reaction [cucurbitacin B results in decreased expression of CEBPA mRNA] (PMID 24316209)
- cucurbitacin B inhibits the reaction [Carbon Tetrachloride results in increased expression of COL1A1 mRNA] (PMID 29250925)
- cucurbitacin B inhibits the reaction [3,5-diethoxycarbonyl-1,4-dihydrocollidine results in increased expression of GOT1 protein] (PMID 38104874)
- cucurbitacin B inhibits the reaction [3,5-diethoxycarbonyl-1,4-dihydrocollidine results in increased expression of GPT protein] (PMID 38104874)
- cucurbitacin B inhibits the reaction [3,5-diethoxycarbonyl-1,4-dihydrocollidine results in increased expression of HIF1A mRNA] (PMID 38104874)
- cucurbitacin B inhibits the reaction [3,5-diethoxycarbonyl-1,4-dihydrocollidine results in increased expression of HIF1A protein] (PMID 38104874)
- cucurbitacin B inhibits the reaction [3,5-diethoxycarbonyl-1,4-dihydrocollidine results in increased secretion of IL1B protein] (PMID 38104874)
- cucurbitacin B inhibits the reaction [Carbon Tetrachloride results in increased expression of IL1B protein] (PMID 29250925)
- cucurbitacin B inhibits the reaction [3,5-diethoxycarbonyl-1,4-dihydrocollidine results in increased expression of IL6 mRNA] (PMID 38104874)
- cucurbitacin B inhibits the reaction [3,5-diethoxycarbonyl-1,4-dihydrocollidine results in increased expression of IL6 protein] (PMID 38104874)
- cucurbitacin B inhibits the reaction [3,5-diethoxycarbonyl-1,4-dihydrocollidine results in increased secretion of IL6 protein] (PMID 38104874)
- cucurbitacin B inhibits the reaction [Carbon Tetrachloride results in decreased expression of MMP2 mRNA] (PMID 29250925)
- STAT3 protein affects the reaction [cucurbitacin B results in decreased expression of PPARG mRNA] (PMID 24316209)
- cucurbitacin B inhibits the reaction [3,5-diethoxycarbonyl-1,4-dihydrocollidine results in increased expression of STAT3 mRNA] (PMID 38104874)
- cucurbitacin B inhibits the reaction [3,5-diethoxycarbonyl-1,4-dihydrocollidine results in increased expression of STAT3 protein] (PMID 38104874)
- cucurbitacin B inhibits the reaction [Carbon Tetrachloride results in increased phosphorylation of STAT3 protein] (PMID 29250925)
- cucurbitacin B results in decreased phosphorylation of and results in decreased activity of STAT3 protein (PMID 24316209)
- STAT3 protein affects the susceptibility to cucurbitacin B (PMID 24316209)
- [WP1066 results in decreased activity of STAT3 protein] which results in decreased susceptibility to cucurbitacin B (PMID 24316209)
- cucurbitacin B inhibits the reaction [Carbon Tetrachloride results in increased expression of TGFB1 mRNA] (PMID 29250925)
- cucurbitacin B inhibits the reaction [3,5-diethoxycarbonyl-1,4-dihydrocollidine results in increased expression of TNF mRNA] (PMID 38104874)
- cucurbitacin B inhibits the reaction [3,5-diethoxycarbonyl-1,4-dihydrocollidine results in increased expression of TNF protein] (PMID 38104874)
- cucurbitacin B inhibits the reaction [3,5-diethoxycarbonyl-1,4-dihydrocollidine results in increased secretion of TNF protein] (PMID 38104874)
- cucurbitacin B inhibits the reaction [Carbon Tetrachloride results in increased expression of TNF protein] (PMID 29250925)

Effects on cell and tissue processes:
- cucurbitacin B inhibits the reaction [Carbon Tetrachloride affects bilirubin transport], in Blood (PMID 29250925)
- cucurbitacin B inhibits the reaction [[Carbon Tetrachloride affects bilirubin transport] which results in increased abundance of Bilirubin], in Blood (PMID 29250925)
- cucurbitacin B inhibits the reaction [Carbon Tetrachloride results in decreased cholesterol homeostasis], in Blood (PMID 29250925)
- cucurbitacin B inhibits the reaction [[Carbon Tetrachloride results in decreased cholesterol homeostasis] which results in increased abundance of Cholesterol], in Blood (PMID 29250925)
- cucurbitacin B inhibits the reaction [Carbon Tetrachloride results in increased glutathione metabolic process], in Liver (PMID 29250925)
- cucurbitacin B inhibits the reaction [[Carbon Tetrachloride results in increased glutathione metabolic process] which results in decreased abundance of Glutathione], in Liver (PMID 29250925)
- cucurbitacin B affects lipid metabolic process, in 3T3-L1 Cells (PMID 24316209)
- cucurbitacin B affects lipid metabolic process, in Embryonic Structures, Fibroblasts, Cell Line, Tumor (PMID 24316209)
- [WP1066 results in decreased activity of STAT3 protein] inhibits the reaction [cucurbitacin B affects lipid metabolic process], in Embryonic Structures, Fibroblasts, Cell Line, Tumor (PMID 24316209)
- cucurbitacin B inhibits the reaction [Carbon Tetrachloride results in increased lipid oxidation], in Liver (PMID 29250925)
- cucurbitacin B inhibits the reaction [[Carbon Tetrachloride results in increased lipid oxidation] which results in increased abundance of Malondialdehyde], in Liver (PMID 29250925)
- cucurbitacin B affects negative regulation of fat cell differentiation, in Embryonic Structures, Fibroblasts, Cell Line, Tumor (PMID 24316209)
- cucurbitacin B affects negative regulation of fat cell differentiation, in 3T3-L1 Cells (PMID 24316209)
- STAT3 protein affects the reaction [cucurbitacin B affects negative regulation of fat cell differentiation], in 3T3-L1 Cells (PMID 24316209)
- [WP1066 results in decreased activity of STAT3 protein] inhibits the reaction [cucurbitacin B affects negative regulation of fat cell differentiation], in Embryonic Structures, Fibroblasts, Cell Line, Tumor (PMID 24316209)
- cucurbitacin B affects negative regulation of receptor signaling pathway via JAK-STAT, in Embryonic Structures, Fibroblasts, Cell Line, Tumor (PMID 24316209)
- cucurbitacin B affects negative regulation of receptor signaling pathway via JAK-STAT, in 3T3-L1 Cells (PMID 24316209)
- cucurbitacin B inhibits the reaction [3,5-diethoxycarbonyl-1,4-dihydrocollidine results in increased positive regulation of neutrophil extravasation], in Liver (PMID 38104874)
- cucurbitacin B inhibits the reaction [Carbon Tetrachloride results in decreased triglyceride homeostasis], in Blood (PMID 29250925)
- cucurbitacin B inhibits the reaction [[Carbon Tetrachloride results in decreased triglyceride homeostasis] which results in increased abundance of Triglycerides], in Blood (PMID 29250925)
